Possible Homo sapiens genes, matched automatically to the figure's text: TNF, MLKL, TRAF2, RIPK1, TRADD, FADD, RIPK3, CYLD, TAB2, TAB3

Caption: TNF stimulation activates a series of complex signalling cascades that drive cell-fate decisions. The intricate interplay between these signalling pathways plays a pivotal role in determining a cell’s response to TNF. There are several checkpoints throughout TNF/TNFR1 signalling where crosstalk can occur. 1 One of the primary components believed to govern the interplay between TNF/TNFR1 complex I- and complex II-mediated signalling occurs during the early stages of complex formation. The post-translational modification (PTM) profile of RIPK1 determines whether signalling will predominantly propagate from complex I or complex II [97]. Under specific conditions, RIPK1 can experience significant PTM alterations, causing it to dissociate from TNF/TNFR1 complex I and instead form complex IIa. 2 The PTM profile of RIPK1 is thought to be regulated by the antagonistic interactions of A20 and CYLD. A20 binds to M1-linked chains on RIPK1 and protects them from degradation by CYLD, thus stabilising complex I. If CYLD successfully removes M1-linked ubiquitin, RIPK1 is more likely to dissociate from complex I and form complex IIa. 3 TNF/TNFR1 complex I-driven activation of NF-κB leads to increased expression of pro-survival genes, such as cIAP1/2 and c-FLIP. c-FLIP directly inhibits activation of pro-caspase 8, thus reducing signalling downstream of complex IIa. A20 is also under NF-κB transcriptional control, adding another layer of complexity to TNF/TNFR1 signalling crosstalk
Paper: Cellular heterogeneity in TNF/TNFR1 signalling: live cell imaging of cell fate decisions in single cells. Marcus K. Preedy, et al. Cell Death Dis. 2024 Mar;15(3). PMC10928192, F3
Pathway figure: Interplay between TNF/TNFR1 complex I and complex II signalling pathways
